Vitamin E
Trichoplusia ni, Comparative Toxicogenomics Database, MeSH D014810

Effects on cell and tissue processes:
- Vitamin E inhibits the reaction [emamectin benzoate results in increased reactive oxygen species biosynthetic process], in Cell Line, Transformed (PMID 28601557)
